# nNos-Capon-Dexras1 complex

Organism: Rattus norvegicus
Source: CORUM
Cell line: brain
Purification: pull down
Reference: PMID 11086993

The authors describe that CAPON enhances nNOS-mediated activation of Dexras1 through the ternary complex whereby CAPON links nNOS to Dexras1.

Subunits (3):
- Rasd1 (ras related dexamethasone induced 1): Dexamethasone-induced Ras-related protein 1
- Nos1ap (nitric oxide synthase 1 adaptor protein): Carboxyl-terminal PDZ ligand of neuronal nitric oxide synthase protein 
- Nos1 (nitric oxide synthase 1): Nitric oxide synthase, brain

Functions: nitric oxide mediated signal transduction; cytoplasm
